Paper: PMC6547819
Pathway figure: Possible Mechanistic Pathway
